Purine and Pyrimidine Biosynthesis in Escherichia coli str. K-12 substr. MG1655
Subsystem of iAF1260, a genome-scale metabolic model of Escherichia coli str. K-12 substr. MG1655. It holds 24 reactions and 22 genes.

reaction | equation | compartment | EC | gene rule | PMID
AIRC3: Phosphoribosylaminoimidazole carboxylase (mutase rxn) | 5-amino-1-(5-phospho-D-ribosyl)imidazole-4-carboxylate <=> 5-phosphoribosyl-5-carboxyaminoimidazole | cytosol | 5.4.99.18 | purE [b0523] | -
ASPCT: Aspartate carbamoyltransferase | L-Aspartate + Carbamoyl phosphate => N-Carbamoyl-L-aspartate + H+ + Phosphate | cytosol | 2.1.3.2 | pyrB [b4245] and pyrI [b4244] | -
DHORTS: Dihydroorotase | (S)-Dihydroorotate + H2O <=> N-Carbamoyl-L-aspartate + H+ | cytosol | 3.5.2.3 | pyrC [b1062] | -
CTPS2: CTP synthase (glutamine) | ATP + L-Glutamine + H2O + UTP => ADP + CTP + L-Glutamate + 2 H+ + Phosphate | cytosol | 6.3.4.2 | pyrG [b2780] | -
DHORD2: Dihydoorotic acid dehydrogenase (quinone8) | (S)-Dihydroorotate + Ubiquinone-8 => Orotate + Ubiquinol-8 | cytosol | - | pyrD [b0945] | -
ORPT: Orotate phosphoribosyltransferase | Orotidine 5'-phosphate + Diphosphate <=> Orotate + 5-Phospho-alpha-D-ribose 1-diphosphate | cytosol | 2.4.2.10 | pyrE [b3642] | -
GLUPRT: Glutamine phosphoribosyldiphosphate amidotransferase | L-Glutamine + H2O + 5-Phospho-alpha-D-ribose 1-diphosphate => L-Glutamate + Diphosphate + 5-Phospho-beta-D-ribosylamine | cytosol | 2.4.2.14 | purF [b2312] | -
PRAGSr: Phosphoribosylglycinamide synthase | ATP + Glycine + 5-Phospho-beta-D-ribosylamine <=> ADP + N1-(5-Phospho-D-ribosyl)glycinamide + H+ + Phosphate | cytosol | 6.3.4.13 | purD [b4005] | -
GARFT: Phosphoribosylglycinamide formyltransferase | 10-Formyltetrahydrofolate + N1-(5-Phospho-D-ribosyl)glycinamide <=> N2-Formyl-N1-(5-phospho-D-ribosyl)glycinamide + H+ + 5,6,7,8-Tetrahydrofolate | cytosol | 2.1.2.2 | purN [b2500] | -
PRFGS: Phosphoribosylformylglycinamidine synthase | ATP + N2-Formyl-N1-(5-phospho-D-ribosyl)glycinamide + L-Glutamine + H2O => ADP + 2-(Formamido)-N1-(5-phospho-D-ribosyl)acetamidine + L-Glutamate + H+ + Phosphate | cytosol | 6.3.5.3 | purL [b2557] | -
PRAIS: Phosphoribosylaminoimidazole synthase | ATP + 2-(Formamido)-N1-(5-phospho-D-ribosyl)acetamidine => ADP + 5-amino-1-(5-phospho-D-ribosyl)imidazole + 2 H+ + Phosphate | cytosol | 6.3.3.1 | purM [b2499] | -
AIRC2: Phosphoribosylaminoimidazole carboxylase | 5-amino-1-(5-phospho-D-ribosyl)imidazole + ATP + Bicarbonate => 5-phosphoribosyl-5-carboxyaminoimidazole + ADP + H+ + Phosphate | cytosol | 6.3.4.18 | purK [b0522] | -
AICART: Phosphoribosylaminoimidazolecarboxamide formyltransferase | 10-Formyltetrahydrofolate + 5-Amino-1-(5-Phospho-D-ribosyl)imidazole-4-carboxamide <=> 5-Formamido-1-(5-phospho-D-ribosyl)imidazole-4-carboxamide + 5,6,7,8-Tetrahydrofolate | cytosol | 2.1.2.3 | purH [b4006] | -
IMPC: IMP cyclohydrolase | H2O + IMP <=> 5-Formamido-1-(5-phospho-D-ribosyl)imidazole-4-carboxamide | cytosol | 2.1.2.3, 3.5.4.10 | purH [b4006] | -
GART: GAR transformylase-T | ATP + Formate + N1-(5-Phospho-D-ribosyl)glycinamide => ADP + N2-Formyl-N1-(5-phospho-D-ribosyl)glycinamide + H+ + Phosphate | cytosol | 2.1.2.- | purT [b1849] | -
DHORD5: Dihydroorotic acid (menaquinone-8) | (S)-Dihydroorotate + Menaquinone 8 => Menaquinol 8 + Orotate | cytosol | - | pyrD [b0945] | -
OMPDC: Orotidine-5'-phosphate decarboxylase | H+ + Orotidine 5'-phosphate => CO2 + UMP | cytosol | 4.1.1.23 | pyrF [b1281] | -
PRASCSi: Phosphoribosylaminoimidazolesuccinocarboxamide synthase | 5-amino-1-(5-phospho-D-ribosyl)imidazole-4-carboxylate + L-Aspartate + ATP => (S)-2-[5-Amino-1-(5-phospho-D-ribosyl)imidazole-4-carboxamido]succinate + ADP + H+ + Phosphate | cytosol | 6.3.2.6 | purC [b2476] | -
ADSL2r: Adenylosuccinate lyase | (S)-2-[5-Amino-1-(5-phospho-D-ribosyl)imidazole-4-carboxamido]succinate <=> 5-Amino-1-(5-Phospho-D-ribosyl)imidazole-4-carboxamide + Fumarate | cytosol | 4.3.2.2 | purB [b1131] | -
ADSL1r: Adenylsuccinate lyase | N6-(1,2-Dicarboxyethyl)-AMP <=> AMP + Fumarate | cytosol | 4.3.2.2 | purB [b1131] | -
ADSS: Adenylosuccinate synthase | L-Aspartate + GTP + IMP => N6-(1,2-Dicarboxyethyl)-AMP + GDP + 2 H+ + Phosphate | cytosol | 6.3.4.4 | purA [b4177] | -
GMPR: GMP reductase | GMP + 2 H+ + NADPH => IMP + NADP+ + Ammonium | cytosol | 1.7.1.7 | guaC [b0104] | -
IMPD: IMP dehydrogenase | H2O + IMP + NAD+ => H+ + NADH + Xanthosine 5'-phosphate | cytosol | 1.1.1.205 | guaB [b2508] | -
GMPS2: GMP synthase | ATP + L-Glutamine + H2O + Xanthosine 5'-phosphate => AMP + L-Glutamate + GMP + 2 H+ + Diphosphate | cytosol | 6.3.5.2 | guaA [b2507] | -

Genes: purB, purA, purH, purK, purE, pyrB, pyrI, pyrG, pyrD, pyrC, purN, purT, purF, guaC, guaA, guaB, pyrE, pyrF, purD, purM, purC, purL